ADP-ribose 1''-phosphate phosphatase (POA1, YBR022W, UniProt P38218)

Organism: Saccharomyces cerevisiae S288C
EC: 3.1.3.84, 3.2.2.-
General function: Involved in phosphatase activity
Specific function: Highly specific phosphatase involved in the metabolism of ADP-ribose 1''-phosphate (Appr1p) which is produced as a consequence of tRNA splicing

Metabolites:
ADP-D-ribose 1''-phosphate; Adenosine diphosphate ribose; phosphate

References:
PMID 8091864, PMID 7813418, PMID 17322287, PMID 10550052, PMID 14562106, PMID 15902274, PMID 15684411, PMID 18407956